Gal-3, Gal-4 and Gal-8 pathways to EMT in cancer
Galectins in epithelial-mesenchymal transition: roles and mechanisms contributing to tissue repair, fibrosis and cancer metastasis. Elisa Perez-Moreno, et al. Biol Res. 2024;57(NA). PMC10993482, F6

Gal-3, Gal-4 and Gal-8 pathways to EMT in cancer. (a) Extracellular Gal-3 promotes cell migration of colon cancer cells in a carbohydrate-dependent manner through a EGFR/K-Ras-Raf-ERK pathway. (b) Gal-3 overexpression activates a PI3K/AKT/GSK-3β/β-catenin signaling pathway that induces EMT and promotes metastasis in mice, and is uncertain whether this effect includes secreted Gal-3. (c) Runx2 overexpression enhances Gal-3 expression and promotes EMT in hepatocellular carcinoma and lung cancer cells. (d) In different cancer cell lines, extracellular Gal-3 interacts with Trop2 in a carbohydrate-dependent manner to promote the nuclear translocation of β-catenin, leading to EMT. (e) In prostate cancer, extracellular Gal-4 binds to and activates different tyrosine kinase receptors that trigger ERK and AKT pathways leading to EMT. (f) Gal-8 overexpression promotes partial EMT that stimulates cell proliferation, migration, invasion and tumor formation of MDCK cells involving an Integrin/FAK/EGFR pathway and proteasome activation through un unknown mechanism

Candidate Homo sapiens genes, from OCR of the figure and alias matching: EGFR, IGF1R, PDK1, CTNNB1, RUNX2
